Text mining of the figure suggests these Homo sapiens genes: AKT2, AKT3, AKT1, PPARGC1A, MTOR

Caption: Aging process is associated with increased reactive oxygen species (ROS) and inflammation resulting in muscle dysfunction. Decreased levels of insulin-like growth factor (IGF-1) are related to aging with the subsequent diminished protein synthesis and muscle growth via phosphatidylinositol-3-kinase (PI3K)/AKT/mammalian target of rapamycin (mTOR) pathway. Exercise may exert potent anti-inflammatory and anti-oxidative stress (i.e., through nuclear erythroid-2 like factor-2 (Nrf-2) activation) effects and consequently improve muscle function. In addition, exercise increases protein synthesis via activation of IGF-1 pathway and target myokines reducing protein degradation. An increased signaling of the transcription factor peroxisome proliferator-activated receptor γ coactivator-1α (PGC-1α) is also induced by exercise, improving mitochondrial function and reducing inflammation mediated by nuclear factor κB (NF-κB).
Paper: Physical activity and exercise: Strategies to manage frailty. Javier Angulo, et al. Redox Biol. 2020 Aug;35:101513. PMC7284931, F5
Pathway figure: Aging process is associated with increased reactive oxygen species (ROS) and inflammation resulting in muscle dysfunction
